Pathway figure: Non-coding RNA regulatory mechanisms of ferroptosis in gastric cancer (GC), esophageal squamous cell carcinoma (ESCC), and colorectal cancer (CRC) cells
Paper: The dual roles of ferroptosis in digestive tract tumors: mechanisms, microenvironment regulation, and therapeutic integration with emphasis on immune interactions. Jiaojiao Guo, et al. Front Immunol. 2026 Jan 30;17(NA). PMC12901348, F3
Candidate Homo sapiens genes, from OCR of the figure and alias matching: SLC7A11, EIF4A1, GC, GPX4

Caption: Schematic diagram of non-coding RNA regulatory mechanisms of ferroptosis in gastric cancer (GC), esophageal squamous cell carcinoma (ESCC), and colorectal cancer (CRC) cells. Regulatory pathways governing ferroptosis and apoptosis in various cancer cells are modulated through the action of different non-coding RNAs (such as miRNAs, circular RNAs, and long non-coding RNAs) on target molecules. Created with (9)
